Pathway figure: Systematic review: Molecular docking simulation of small molecules as anticancer non-small cell lung carcinoma drug candidates
Paper: A systematic review: Molecular docking simulation of small molecules as anticancer non-small cell lung carcinoma drug candidates. Syahrul Hidayat, et al. J Adv Pharm Technol Res. 2022 Jul-Sep;13(3):141-147. PMC9355054, F1
Automatic matches of the figure's words to Homo sapiens gene names (unchecked): PTEN, EGF, EGFR, GRB2

Caption: Epidermal growth factor receptor signaling pathway in lung cancer[]
